Possible Homo sapiens genes, matched automatically to the figure's text: ATG7, NLRP3, IL1B, IL18, TFEB
Possible Mus musculus genes, matched automatically to the figure's text: Atg7, Nlrp3, Il1b, Il18, Tfeb

Caption: Autophagy signaling pathway in steatotic liver. Atg7, Beclin1, LC3-II, and p62 has been described as markers of autophagy in fatty liver, and this process is regulated by AMPK-mTOR, Sirt1-FOXO, and TFEB. In this type of liver, autophagy is interrelated with UPS, ER stress, JNK, ghrelin, and NLRP3 inflammasome signaling pathways, among others. As a result of interaction between all these mediators, dysfunction in lipid accumulation and inflammation may occurs in steatotic liver. Some diet components such as excess fat, palmitate, oleate or fructose could alter hepatic autophagy in steatotic livers and therefore affect NAFLD progression.
Paper: New Insights Into the Role of Autophagy in Liver Surgery in the Setting of Metabolic Syndrome and Related Diseases. Ana Isabel Álvarez-Mercado, et al. Front Cell Dev Biol. 2021;9:670273. PMC8204012, F1
Pathway figure: New Insights Into the Role of Autophagy in Liver Surgery in the Setting of Metabolic Syndrome and Related Diseases
